Decreased, Retinoic Acid Receptor Activation
Key event 2419, AOP-Wiki

Level of organisation: Tissue
Upstream events: Decreased, all-trans retinoic acid (atRA) concentration
Downstream events: Disrupted, initiation of meiosis of oogonia in the ovary

Part of:
- Decreased ALDH1A (RALDH) activity leading to decreased fertility via disrupted meiotic initiation of fetal oogonia (AOP 398, as key event)

How it works:
This KE refers to decreased activation of the retinoic acid receptor (RAR) occurring in complex biological systems in vivo, such as tissues and organs. Thus, decreased activation of RAR is here distinguished from direct antagonism of the RAR and from reduced availability or synthesis of its endogenous ligand, all‑trans retinoic acid (atRA). Instead, it is downstream of these events. This KE occurs in tissues and organs in vivo, and it is not a tissue‑specific event.
RARs are ligand-activated receptors regulated by retinoid ligands, particularly atRA. They mediate several crucial biological processes (e.g., morphogenesis, cell growth regulation, apoptosis, homeostasis etc.). Perturbations of RAR signaling are associated with adverse developmental and physiological outcomes. RARs are members of the nuclear hormone receptor superfamily. There are three major subtypes: RARα, RARβ, and RARγ. RARα may be broadly expressed, while RARβ is related to neurogenesis and development of epithelial tissues, and RARγ in bone and cartilage development. There are different isoforms for each subtypes arising from alternative splicing (RARα1-2, RARβ1–4, and RARγ1-2) (Germain et al, 2006, Petkovich et al, 2022).
The canonical signaling mechanism of RARs involves heterodimerization with retinoid X receptors (RXRs), DNA binding to retinoic acid response elements (RAREs), and ligand‑dependent regulation of transcription. RARs heterodimerize with RXRs, with the RAR-RXR complex binding to RAREs in promoters of target genes. In the absence of ligand, RAR–RXR complexes are often associated with co‑repressor proteins (e.g., NCoR and SMRT), maintaining transcriptional repression. Upon ligand binding with atRA or other retinoids, the RAR–RXR heterodimers undergo conformational changes that promote dissociation of co‑repressors and recruitment of co‑activator proteins (e.g., SRC1-3), leading to chromatin remodeling and transcriptional activation of several target genes (Germain et al, 2006, Petkovich et al, 2022, Rhinn et al, 2012, Gutierrez et al, 2014).
Decreased RAR activation can result from direct antagonism of RAR or from reduced availability of atRA, its main endogenous ligand. RAR antagonists act through the impairment of ligand‑dependent receptor activation, while decreased atRA levels (e.g., due to altered synthesis) acts through the reduction of the available ligand that can bind the receptor and lead to transcriptional activation. Both mechanisms reduce RAR‑dependent gene expression and disrupt retinoid‑regulated biological processes (Germain et al, 2006, Altucci et al, 2007, Stevison et al, 2017, Kedishvili et al, 2013).
Non‑canonical RAR signaling mechanisms, independent of direct transcriptional regulation, have been described in some experimental systems. However, their conservation and quantitative contribution to adverse outcomes in vivo remain unclear (Al Tanoury et al 2013). Accordingly, this KE addresses decreased RAR activation via the canonical, transcription‑dependent pathway.

How it is measured or detected:
This KE describes decreased RAR activation in vivo. However, currently there are no methods available for direct measurement of this KE. Hence, only indirect measurements are available by in vitro RAR and RAR-RXR transactivation assays (OECD Detailed review paper on the Retinoid System, 2021, OECD Validation report on a RAR transactivation method, 2025), as measured in upstream KEs. AOP developers are encouraged to add new methods to measure RAR activation levels in vivo whenever they become available.

Taxonomic applicability:
RARs are well-conserved throughout vertebrate evolution; therefore, this KE should be considered broadly applicable across vertebrate species. Regarding invertebrates, evidence for the presence of RARs has been reported within chordate phyla, including non-vertebrate chordates. However, multiple invertebrate lineages appear to have lost RAR genes. Although components of RA signaling have been described in some invertebrate species, it remains debated whether they possess a functional RA signaling pathway (Stevison et al, 2017). AOP developers are encouraged to add additional relevant knowledge to expand on the applicability to also include other vertebrates.

References:
Al Tanoury Z, Piskunov A, Rochette-Egly C. Vitamin A and retinoid signaling: genomic and nongenomic effects. J Lipid Res. 2013;54(7):1761-1775. doi:10.1194/jlr.R030833
Altucci L, Leibowitz MD, Ogilvie KM, de Lera AR, Gronemeyer H. RAR and RXR modulation in cancer and metabolic disease. Nat Rev Drug Discov. 2007;6(10):793-810. doi:10.1038/nrd2397
Kedishvili NY. Enzymology of retinoic acid biosynthesis and degradation. J Lipid Res. 2013;54(7):1744-1760. doi:10.1194/jlr.R037028
Germain P, Chambon P, Eichele G, et al. International Union of Pharmacology. LX. Retinoic acid receptors. Pharmacol Rev. 2006;58(4):712-725. doi:10.1124/pr.58.4.4
Gutierrez-Mazariegos J, Schubert M, Laudet V. Evolution of retinoic acid receptors and retinoic acid signaling. Subcell Biochem. 2014;70:55-73. doi:10.1007/978-94-017-9050-5_4
Organisation for Economic Co-operation and Development (OECD). Detailed Review Paper on the Retinoid System. OECD Environment Directorate, Chemicals and Biotechnology Committee; 2021. Accessed April 23, 2026. https://www.oecd.org/en/publications/detailed-review-paper-on-the-retinoid-system_4fbb70a9-en.html
Organisation for Economic Co‑operation and Development (OECD). Peer Review of the Retinoic Acid Receptor Transactivation Method Validation: Validation Report. OECD; 2025. Accessed April 23, 2026. https://www.oecd.org/content/dam/oecd/en/events/2025/09/peer-review-of-the-retinoic-acid-receptor-transactivation-method-validation/validation-report-retinoic-acid-receptor-transactivation-method.pdf
Petkovich M, Chambon P. Retinoic acid receptors at 35 years. J Mol Endocrinol. 2022;69(4):T13-T24. Published 2022 Oct 11. doi:10.1530/JME-22-0097
Rhinn M, Dollé P. Retinoic acid signalling during development. Development. 2012;139(5):843-858. doi:10.1242/dev.065938
Stevison F, Hogarth C, Tripathy S, Kent T, Isoherranen N. Inhibition of the all-trans Retinoic Acid (atRA) Hydroxylases CYP26A1 and CYP26B1 Results in Dynamic, Tissue-Specific Changes in Endogenous atRA Signaling. Drug Metab Dispos. 2017;45(7):846-854. doi:10.1124/dmd.117.075341